# Olfactory receptors, family 56
Organism: Homo sapiens
Source: HGNC, mainclass

Members (7):
- OR56A1, OR56A3, OR56A4, OR56A5, OR56B1, OR56B2, OR56B4